A glycan

[Properties]
- Mass: 574.5
- Composition: (2,5-Anhydro-Man)1 (Gal)1 (ery-3dgalNon-2-ulop-onic)1

Name of this glycan: (2,5-Anhydro-Man)1 (Gal)1 (ery-3dgalNon-2-ulop-onic)1
KEGG glycan G07379

[Cross-references]
- CCSD
- :
- 9848
